Left side:
- 10-formyldihydrofolate [10-formyldihydrofolate(2−)]: CHEBI:57452; formula C20H19N7O7, charge -2; SMILES Nc1nc2c(c(=O)[nH]1)N=C(CN(C=O)c1ccc(C(=O)N[C@@H](CCC(=O)[O-])C(=O)[O-])cc1)CN2
- 5-amino-1-(5-phospho-beta-D-ribosyl)imidazole-4-carboxamide [5-amino-1-(5-phospho-D-ribosyl)imidazole-4-carboxamide(2−)]: CHEBI:58475; formula C9H13N4O8P, charge -2; SMILES NC(=O)c1ncn([C@@H]2O[C@H](COP(=O)([O-])[O-])[C@@H](O)[C@H]2O)c1N
Right side:
- 5-formamido-1-(5-phospho-D-ribosyl)imidazole-4-carboxamide [5-formamido-1-(5-phospho-D-ribosyl)imidazole-4-carboxamide(2−)]: CHEBI:58467; formula C10H13N4O9P, charge -2; SMILES NC(=O)c1ncn([C@@H]2O[C@H](COP(=O)([O-])[O-])[C@@H](O)[C@H]2O)c1NC=O
- 7,8-dihydrofolate [dihydrofolate(2−)]: CHEBI:57451; formula C19H19N7O6, charge -2; SMILES Nc1nc2c(c(=O)[nH]1)N=C(CNc1ccc(C(=O)N[C@@H](CCC(=O)[O-])C(=O)[O-])cc1)CN2
Reaction SMILES (left to right): [H]C(=O)N(CC1=NC2=C(N=C(N)NC2=O)NC1)C1=CC=C(C(=O)N[C@@H](CCC(=O)[O-])C(=O)[O-])C=C1.[H][C@]1(COP(=O)([O-])[O-])O[C@@]([H])(N2C=NC(C(N)=O)=C2N)[C@H](O)[C@@H]1O>>[H]C(=O)NC1=C(C(N)=O)N=CN1[C@@H]1O[C@H](COP(=O)([O-])[O-])[C@@H](O)[C@H]1O.NC1=NC2=C(N=C(CNC3=CC=C(C(=O)N[C@@H](CCC(=O)[O-])C(=O)[O-])C=C3)CN2)C(=O)N1
Status: approved, chemically balanced.

Enzymes curated in Swiss-Prot (6 proteins, 6 organisms):
- Homo sapiens (Human): ATIC, Bifunctional purine biosynthesis protein ATIC (P31939; physiological direction left-to-right; experimental; PMID:10985775)
- Bos taurus (Bovine): ATIC, Bifunctional purine biosynthesis protein ATIC (Q0VCK0; physiological direction left-to-right; by similarity)
- Gallus gallus (Chicken): ATIC, Bifunctional purine biosynthesis protein ATIC (P31335; physiological direction left-to-right; by similarity)
- Mus musculus (Mouse): Atic, Bifunctional purine biosynthesis protein ATIC (Q9CWJ9; physiological direction left-to-right; by similarity)
- Pongo abelii (Sumatran orangutan) (Pongo pygmaeus abelii): ATIC, Bifunctional purine biosynthesis protein ATIC (Q5R5C2; physiological direction left-to-right; by similarity)
- Rattus norvegicus (Rat): Atic, Bifunctional purine biosynthesis protein ATIC (O35567; physiological direction left-to-right; by similarity)

Literature: PMID:8948466, PMID:10985775, PMID:20404044

These participants make up RHEA:59144: 10-formyldihydrofolate + 5-amino-1-(5-phospho-beta-D-ribosyl)imidazole-4-carboxamide = 5-formamido-1-(5-phospho-D-ribosyl)imidazole-4-carboxamide + 7,8-dihydrofolate
